SynGO synapse annotation of Brsk1
Organism: Rattus norvegicus
Type: Gene Ontology causal activity model
Rationale: Figure 2a, 3: immunogold EM showed SAD-B (BRSK1) particles at synaptic vesicles, authors remark partial enrichment at the active zone (but only few EM images are shown and no quantification of puncta). "Note that several signals of SAD-B were also detected in the dendrites (Figure 2A) and cell bodies (data not shown)" Figure 2b,c: SAD-B (BRSK1) was enriched in both the synaptic vesicle fraction and PSD fractions of rat brain homogenate.. Experimental description: Results, Figure 2 legend: "The homogenate of rat brain was subjected to subcellular fractionation. " antibody: "Rabbit antisera against SAD-B were raised against GST-SAD-B (aa 450-521; the anti-SAD-B Ab and aa 548-720; the anti-SCR2 Ab) and affinity purified as previously described (Deguchi-Tawarada et al., 2004)."

Annotated activities:
1. activity of Brsk1 [cell fractionation, immunodetection assay, qualitative western immunoblotting: PMID 16630837]
   occurs in: postsynaptic density [PMID 16630837]

Gene products: Brsk1